MNXR115495: venombin A

Reaction: Fibrinogen + H2O = ADSGEGDFXAEGGGVR*
Not balanced or not checked.
EC numbers: 3.4.21.74 (venombin A)

The same reaction in each source database:
- MetaCyc 3.4.21.74-RXN: H2O + a fibrinogen => a fibrinopeptide A
- ModelSEED rxn46083: H2O + Fibrinogen = Fibrinopeptide-A
